Organism: Homo sapiens

Regulation collected from pathway and interaction resources:
CDH1 (Cadherin-1) activates [this gene product] [CellTalkDB, Fantom5, HPMR, HPRD, Ramilowski2015, Wang, connectomeDB2020, iTALK; PMID 7969453, 12434297, 124]
CSK (Tyrosine-protein kinase CSK) activates [this gene product] [Adhesome; PMID 10592173]
Signalling regulators without a cited paper, each inhibits [this gene product]: CBL [Wang]
RUNX3 (Runt-related transcription factor 3) induces transcription of [this gene product] [ExTRI, GEREDB, NTNU.Curated; PMID 16034110, 17222403]
AR (Androgen receptor) regulates transcription of [this gene product] [HTRIdb; PMID 20610535]
FOXP3 (Forkhead box protein P3) regulates transcription of [this gene product] [HTRIdb; PMID 20554955]
Binding partners, no direction known: CHFR [HPRD, SPIKE; PMID 16169070]; EED [HPRD, InnateDB; PMID 9765275]; ITGB7 [Adhesome, HINT, HPRD; PMID 10837471, 8119947, 8940076, 38781659]

Intercellular roles and location: adhesion, cell adhesion, cell surface, extracellular, matrix adhesion, plasma membrane transmembrane, receptor, transmembrane

Target: ITGAE
Identifier: P38570
Protein name: Integrin alpha-E